MNXR113583: tRNA(adenine34) aminohydrolase

Reaction: tRNA hypoxanthine + NH4(+) = H(+) + tRNA adenine + H2O
Mass and charge balanced.
EC numbers: 3.5.4.33 (tRNA(adenine(34)) deaminase)

The same reaction in each source database:
- KEGG R10223 (tRNA(adenine34) aminohydrolase): tRNA adenine + H2O <=> tRNA hypoxanthine + Ammonia
